Organism: Homo sapiens
EC: 2.3.1.75

Reactions catalysed
11-cis-Retinol + Acetyl-CoA => Retinyl palmitate + Coenzyme A
Vitamin A + Acetyl-CoA => Retinyl ester + Coenzyme A

Function
Acyltransferase that predominantly esterify long chain (wax) alcohols with acyl-CoA-derived fatty acids to produce wax esters. Wax esters are enriched in sebum, suggesting that it plays a central role in lipid metabolism in skin. Has a preference for arachidyl alcohol as well as decyl alcohol, demonstrating its relatively poor activity using saturated long chain alcohols (C16, C18, and C20).

Enzyme or complex: Acyl-CoA wax alcohol acyltransferase 1 (AWAT1, UniProt Q58HT5)